TOLLIP (Homo sapiens): relations recorded in Comparative Toxicogenomics Database
Pathway Commons computed the links between genes from records about chemicals. Many just mean that two genes share a chemical or a treatment in the cited papers.

TOLLIP has its state changed by OGA.
TOLLIP is affected by 2,2',4,4'-Tetrabromodiphenyl ether [PMID 31675489]; 2,4,6-tribromophenol [PMID 31675489]; 2,4-dibromophenyl 2,4,6-tribromophenyl ether [PMID 31675489]; 3,3',5,5'-tetrabromobisphenol A [PMID 31675489]; Arsenic [PMID 25304211]; Bisphenol B [PMID 34186270]; N(alpha)-methyl-L-tryptophan [PMID 31054353]; Silver [PMID 22342292]; acrylamide [PMID 32763439]; aflatoxin B1 [PMID 30157460]; aristolochic acid A [PMID 33212167]; benzo[a]pyrene [PMID 27901495, 30157460]; bisphenol A [PMID 29275510, 31601247, 31675489, 34186270]; bisphenol F [PMID 34186270]; butanal [PMID 26079696]; cadmium dichloride [PMID 33129824, 33453195]; cadmium selenide [PMID 22342292]; carbamazepine [PMID 25979313]; ceric oxide [PMID 24821434]; decabromodiphenyl ether [PMID 31675489]; enzyme inhibitor [PMID 23301498]; erlotinib hydrochloride [PMID 27738319]; fullerene [PMID 22342292]; fulvestrant [PMID 31601247]; ivermectin [PMID 32959892].
TOLLIP is affected by ozone [PMID 35430440]; pentanal [PMID 26079696]; silicon dioxide [PMID 19428942]; sunitinib [PMID 31533062]; titanium dioxide [PMID 22342292]; zoledronic acid [PMID 20977926].